ATP synthase subunit d, mitochondrial (ATP7, YKL016C, UniProt P30902)

Organism: Saccharomyces cerevisiae S288C
Location: Mitochondrion. Mitochondrion inner membrane
General function: Involved in hydrogen ion transmembrane transporter acti
Specific function: Mitochondrial membrane ATP synthase (F(1)F(0) ATP synthase or Complex V) produces ATP from ADP in the presence of a proton gradient across the membrane which is generated by electron transport complexes of the respiratory chain. F-type ATPases consist of two structural domains, F(1) - containing the extramembraneous catalytic core, and F(0) - containing the membrane proton channel, linked together by a central stalk and a peripheral stalk. During catalysis, ATP synthesis in the catalytic domain of F(1) is coupled via a rotary mechanism of the central stalk subunits to proton translocation. Part of the complex F(0) domain and the peripheric stalk, which acts as a stator to hold the catalytic alpha(3)beta(3) subcomplex and subunit a/ATP6 static relative to the rotary elements

Gene Ontology:
Component: mitochondrial proton-transporting ATP synthase complex, coupling factor F(o); mitochondrial membrane part; cell part; membrane part
Function: ion transmembrane transporter activity; cation transmembrane transporter activity; inorganic cation transmembrane transporter activity; monovalent inorganic cation transmembrane transporter activity; hydrogen ion transmembrane transporter activity; transporter activity; transmembrane transporter activity; substrate-specific transmembrane transporter activity
Process: ATP synthesis coupled proton transport; nitrogen compound metabolic process; cellular nitrogen compound metabolic process; nucleobase, nucleoside, nucleotide and nucleic acid metabolic process; nucleobase, nucleoside and nucleotide metabolic process; nucleoside phosphate metabolic process; nucleotide metabolic process; metabolic process; purine nucleotide metabolic process; purine nucleotide biosynthetic process; purine nucleoside triphosphate biosynthetic process; purine ribonucleoside triphosphate biosynthetic process; ATP biosynthetic process

References:
PMID 1832157, PMID 8154185, PMID 8196765, PMID 17322287, PMID 14562106